A compound

Properties
- Formula: C2H7NO
- Exact mass: 61.0528
- Mol weight: 61.08

Reactions
- this compound <=> Acetaldehyde + Ammonia (R00749, EC 4.3.1.7)
- ATP + this compound <=> ADP + Ethanolamine phosphate (R01468, EC 2.7.1.82)
- this compound + H2O + Oxygen <=> Glycolaldehyde + Ammonia + Hydrogen peroxide (R01469, EC 1.4.3.8)
- sn-Glycero-3-phosphoethanolamine + H2O <=> this compound + sn-Glycerol 3-phosphate (R01470, EC 3.1.4.2, 3.1.4.46)
- N-(Long-chain-acyl)ethanolamine + H2O <=> Long-chain carboxylate + this compound (R02041, EC 3.5.1.60)
- Phosphatidylethanolamine + H2O <=> this compound + Phosphatidate (R02051, EC 3.1.4.4)
- 2-Aminoethylphosphonate + Hydrogen peroxide <=> this compound + Orthophosphate (R04248, EC 4.99.1.-)
- 1-Alkyl-sn-glycero-3-phosphoethanolamine + H2O <=> 1-Alkyl-sn-glycero-3-phosphate + this compound (R04362, EC 3.1.4.39)
- this compound + Acetaldehyde <=> Diethanolamine (R05381, EC 4.3.3.-)
- Ethanolamine phosphate + H2O <=> this compound + Orthophosphate (R06870, EC 3.1.3.75)
- Phosphatidylethanolamine + L-Serine <=> Phosphatidylserine + this compound (R07376, EC 2.7.8.29)
- O-1-Alk-1-enyl-2-acyl-sn-glycero-3-phosphoethanolamine + H2O <=> 2-Acyl-1-(1-alkenyl)-sn-glycero-3-phosphate + this compound (R07385, EC 3.1.4.4)
- O-1-Alk-1-enyl-2-acyl-sn-glycero-3-phosphoethanolamine + Choline <=> Plasmenylcholine + this compound (R07386, EC 2.6.-.-)
- 1-(1-Alkenyl)-sn-glycero-3-phosphoethanolamine + H2O <=> 1-(1-Alkenyl)-sn-glycero-3-phosphate + this compound (R07388, EC 3.1.4.39)
- Anandamide + H2O <=> Arachidonate + this compound (R09536, EC 3.5.1.99)
- Phosphatidylglycerol + Phosphatidylethanolamine <=> Cardiolipin + this compound (R11062, EC 2.7.8.-)
- L-Serine <=> this compound + CO2 (R12757, EC 4.1.1.-)

Pathways
- Glycerophospholipid metabolism (map00564)
- Metabolic pathways (map01100)
- Retrograde endocannabinoid signaling (map04723)

Modules
- Phosphatidylethanolamine (PE) biosynthesis, ethanolamine => PE (M00092)

Classification
- Compounds with biological roles > Peptides > Amines > Biogenic amines

Name of this compound: Ethanolamine
KEGG compound C00189
Also called: Aminoethanol; 2-Hydroxyethylamine

Comment
- Same as: D05074

Cross-references
- CAS: 141-43-5
- PubChem: 3489
- KNApSAcK: C00007279
- PDB-CCD: ETA[PDBj]
- NIKKAJI: J2.536D
